One subsystem of sintGEM, a genome-scale metabolic model of Sungouiella intermedia: 568 reactions and 35 genes (part 3 of 5).

219. MLCL (2-18:1, 3-18:0, 4-16:1):PC (1-18:0, 2-18:1) acyltransferase, mitochondrial membrane, EC 2.3.1.23
   monolysocardiolipin (2-18:1, 3-18:0, 4-16:1) + phosphatidylcholine (1-18:0, 2-18:1) ⇌ 1-acylglycerophosphocholine (18:0) + cardiolipin (1-18:1, 2-18:1, 3-18:0, 4-16:1)  (mitochondrial membrane)
   Genes: YPR140W [Seq_5514]
   Evidence: PMID 22345606

220. MLCL (2-18:1, 3-18:1, 4-16:1):PC (1-18:0, 2-18:1) acyltransferase, mitochondrial membrane, EC 2.3.1.23
   monolysocardiolipin (2-18:1, 3-18:1, 4-16:1) + phosphatidylcholine (1-18:0, 2-18:1) ⇌ 1-acylglycerophosphocholine (18:0) + cardiolipin (1-18:1, 2-18:1, 3-18:1, 4-16:1)  (mitochondrial membrane)
   Genes: YPR140W [Seq_5514]
   Evidence: PMID 22345606

221. MLCL (2-18:1, 3-16:0, 4-18:1):PC (1-18:0, 2-18:1) acyltransferase, mitochondrial membrane, EC 2.3.1.23
   monolysocardiolipin (2-18:1, 3-16:0, 4-18:1) + phosphatidylcholine (1-18:0, 2-18:1) ⇌ 1-acylglycerophosphocholine (18:0) + cardiolipin (1-18:1, 2-18:1, 3-16:0, 4-18:1)  (mitochondrial membrane)
   Genes: YPR140W [Seq_5514]
   Evidence: PMID 22345606

222. MLCL (2-18:1, 3-16:1, 4-18:1):PC (1-18:0, 2-18:1) acyltransferase, mitochondrial membrane, EC 2.3.1.23
   monolysocardiolipin (2-18:1, 3-16:1, 4-18:1) + phosphatidylcholine (1-18:0, 2-18:1) ⇌ 1-acylglycerophosphocholine (18:0) + cardiolipin (1-18:1, 2-18:1, 3-16:1, 4-18:1)  (mitochondrial membrane)
   Genes: YPR140W [Seq_5514]
   Evidence: PMID 22345606

223. MLCL (1-16:0, 2-16:1, 4-16:1):PC (1-18:0, 2-16:1) acyltransferase, mitochondrial membrane, EC 2.3.1.23
   monolysocardiolipin (1-16:0, 2-16:1, 4-16:1) + phosphatidylcholine (1-18:0, 2-16:1) ⇌ cardiolipin (1-16:0, 2-16:1, 3-16:1, 4-16:1) + 1-acylglycerophosphocholine (18:0)  (mitochondrial membrane)
   Genes: YPR140W [Seq_5514]
   Evidence: PMID 22345606

224. CL (1-16:0, 2-16:1, 3-16:1, 4-16:1) phospholipase (1-position), mitochondrial membrane, EC 3.5.1.-
   H2O + cardiolipin (1-16:0, 2-16:1, 3-16:1, 4-16:1) → H+ + palmitate + monolysocardiolipin (2-16:1, 3-16:1, 4-16:1)  (mitochondrial membrane)
   Genes: YGR110W [Seq_3386]
   Evidence: PMID 22345606

225. MLCL (1-16:0, 2-16:1, 4-16:1):PC (1-16:0, 2-16:1) acyltransferase, mitochondrial membrane, EC 2.3.1.23
   monolysocardiolipin (1-16:0, 2-16:1, 4-16:1) + phosphatidylcholine (1-16:0, 2-16:1) ⇌ cardiolipin (1-16:0, 2-16:1, 3-16:1, 4-16:1) + 1-acylglycerophosphocholine (16:0)  (mitochondrial membrane)
   Genes: YPR140W [Seq_5514]
   Evidence: PMID 22345606

226. MLCL (1-16:0, 2-16:1, 4-16:1):PC (1-16:1, 2-16:1) acyltransferase, mitochondrial membrane, EC 2.3.1.23
   monolysocardiolipin (1-16:0, 2-16:1, 4-16:1) + phosphatidylcholine (1-16:1, 2-16:1) ⇌ cardiolipin (1-16:0, 2-16:1, 3-16:1, 4-16:1) + 1-acylglycerophosphocholine (16:1)  (mitochondrial membrane)
   Genes: YPR140W [Seq_5514]
   Evidence: PMID 22345606

227. MLCL (1-16:0, 2-16:1, 4-16:1):PC (1-18:1, 2-16:1) acyltransferase, mitochondrial membrane, EC 2.3.1.23
   monolysocardiolipin (1-16:0, 2-16:1, 4-16:1) + phosphatidylcholine (1-18:1, 2-16:1) ⇌ cardiolipin (1-16:0, 2-16:1, 3-16:1, 4-16:1) + 1-acylglycerophosphocholine (18:1)  (mitochondrial membrane)
   Genes: YPR140W [Seq_5514]
   Evidence: PMID 22345606

228. MLCL (2-18:1, 3-16:0, 4-18:1):PC (1-18:1, 2-18:1) acyltransferase, mitochondrial membrane, EC 2.3.1.23
   monolysocardiolipin (2-18:1, 3-16:0, 4-18:1) + phosphatidylcholine (1-18:1, 2-18:1) ⇌ 1-acylglycerophosphocholine (18:1) + cardiolipin (1-18:1, 2-18:1, 3-16:0, 4-18:1)  (mitochondrial membrane)
   Genes: YPR140W [Seq_5514]
   Evidence: PMID 22345606

229. MLCL (2-18:1, 3-16:1, 4-18:1):PC (1-18:1, 2-18:1) acyltransferase, mitochondrial membrane, EC 2.3.1.23
   monolysocardiolipin (2-18:1, 3-16:1, 4-18:1) + phosphatidylcholine (1-18:1, 2-18:1) ⇌ 1-acylglycerophosphocholine (18:1) + cardiolipin (1-18:1, 2-18:1, 3-16:1, 4-18:1)  (mitochondrial membrane)
   Genes: YPR140W [Seq_5514]
   Evidence: PMID 22345606

230. MLCL (1-16:0, 2-16:1, 4-16:1):PC (1-18:1, 2-18:1) acyltransferase, mitochondrial membrane, EC 2.3.1.23
   monolysocardiolipin (1-16:0, 2-16:1, 4-16:1) + phosphatidylcholine (1-18:1, 2-18:1) ⇌ cardiolipin (1-16:0, 2-16:1, 3-18:1, 4-16:1) + 1-acylglycerophosphocholine (18:1)  (mitochondrial membrane)
   Genes: YPR140W [Seq_5514]
   Evidence: PMID 22345606

231. CL (1-16:0, 2-16:1, 3-18:1, 4-16:1) phospholipase (1-position), mitochondrial membrane, EC 3.5.1.-
   H2O + cardiolipin (1-16:0, 2-16:1, 3-18:1, 4-16:1) → H+ + palmitate + monolysocardiolipin (2-16:1, 3-18:1, 4-16:1)  (mitochondrial membrane)
   Genes: YGR110W [Seq_3386]
   Evidence: PMID 22345606

232. MLCL (1-16:0, 2-16:1, 4-16:1):PC (1-16:0, 2-18:1) acyltransferase, mitochondrial membrane, EC 2.3.1.23
   monolysocardiolipin (1-16:0, 2-16:1, 4-16:1) + phosphatidylcholine (1-16:0, 2-18:1) ⇌ cardiolipin (1-16:0, 2-16:1, 3-18:1, 4-16:1) + 1-acylglycerophosphocholine (16:0)  (mitochondrial membrane)
   Genes: YPR140W [Seq_5514]
   Evidence: PMID 22345606

233. MLCL (1-16:0, 2-16:1, 4-16:1):PC (1-16:1, 2-18:1) acyltransferase, mitochondrial membrane, EC 2.3.1.23
   monolysocardiolipin (1-16:0, 2-16:1, 4-16:1) + phosphatidylcholine (1-16:1, 2-18:1) ⇌ cardiolipin (1-16:0, 2-16:1, 3-18:1, 4-16:1) + 1-acylglycerophosphocholine (16:1)  (mitochondrial membrane)
   Genes: YPR140W [Seq_5514]
   Evidence: PMID 22345606

234. MLCL (1-16:0, 2-16:1, 4-16:1):PC (1-18:0, 2-18:1) acyltransferase, mitochondrial membrane, EC 2.3.1.23
   monolysocardiolipin (1-16:0, 2-16:1, 4-16:1) + phosphatidylcholine (1-18:0, 2-18:1) ⇌ cardiolipin (1-16:0, 2-16:1, 3-18:1, 4-16:1) + 1-acylglycerophosphocholine (18:0)  (mitochondrial membrane)
   Genes: YPR140W [Seq_5514]
   Evidence: PMID 22345606

235. MLCL (1-16:0, 2-16:1, 4-18:1):PC (1-18:0, 2-16:1) acyltransferase, mitochondrial membrane, EC 2.3.1.23
   monolysocardiolipin (1-16:0, 2-16:1, 4-18:1) + phosphatidylcholine (1-18:0, 2-16:1) ⇌ cardiolipin (1-16:0, 2-16:1, 3-16:1, 4-18:1) + 1-acylglycerophosphocholine (18:0)  (mitochondrial membrane)
   Genes: YPR140W [Seq_5514]
   Evidence: PMID 22345606

236. CL (1-16:0, 2-16:1, 3-16:1, 4-18:1) phospholipase (1-position), mitochondrial membrane, EC 3.5.1.-
   H2O + cardiolipin (1-16:0, 2-16:1, 3-16:1, 4-18:1) → H+ + palmitate + monolysocardiolipin (2-16:1, 3-16:1, 4-18:1)  (mitochondrial membrane)
   Genes: YGR110W [Seq_3386]
   Evidence: PMID 22345606

237. MLCL (1-16:0, 2-16:1, 4-18:1):PC (1-16:0, 2-16:1) acyltransferase, mitochondrial membrane, EC 2.3.1.23
   monolysocardiolipin (1-16:0, 2-16:1, 4-18:1) + phosphatidylcholine (1-16:0, 2-16:1) ⇌ cardiolipin (1-16:0, 2-16:1, 3-16:1, 4-18:1) + 1-acylglycerophosphocholine (16:0)  (mitochondrial membrane)
   Genes: YPR140W [Seq_5514]
   Evidence: PMID 22345606

238. MLCL (1-16:0, 2-16:1, 4-18:1):PC (1-16:1, 2-16:1) acyltransferase, mitochondrial membrane, EC 2.3.1.23
   monolysocardiolipin (1-16:0, 2-16:1, 4-18:1) + phosphatidylcholine (1-16:1, 2-16:1) ⇌ cardiolipin (1-16:0, 2-16:1, 3-16:1, 4-18:1) + 1-acylglycerophosphocholine (16:1)  (mitochondrial membrane)
   Genes: YPR140W [Seq_5514]
   Evidence: PMID 22345606

239. MLCL (1-16:0, 2-16:1, 4-18:1):PC (1-18:1, 2-16:1) acyltransferase, mitochondrial membrane, EC 2.3.1.23
   monolysocardiolipin (1-16:0, 2-16:1, 4-18:1) + phosphatidylcholine (1-18:1, 2-16:1) ⇌ cardiolipin (1-16:0, 2-16:1, 3-16:1, 4-18:1) + 1-acylglycerophosphocholine (18:1)  (mitochondrial membrane)
   Genes: YPR140W [Seq_5514]
   Evidence: PMID 22345606

240. MLCL (1-16:0, 2-16:1, 4-18:1):PC (1-18:1, 2-18:1) acyltransferase, mitochondrial membrane, EC 2.3.1.23
   monolysocardiolipin (1-16:0, 2-16:1, 4-18:1) + phosphatidylcholine (1-18:1, 2-18:1) ⇌ 1-acylglycerophosphocholine (18:1) + cardiolipin (1-16:0, 2-16:1, 3-18:1, 4-18:1)  (mitochondrial membrane)
   Genes: YPR140W [Seq_5514]
   Evidence: PMID 22345606

241. MLCL (1-16:1, 2-16:1, 4-18:1):PC (1-18:1, 2-18:1) acyltransferase, mitochondrial membrane, EC 2.3.1.23
   monolysocardiolipin (1-16:1, 2-16:1, 4-18:1) + phosphatidylcholine (1-18:1, 2-18:1) ⇌ 1-acylglycerophosphocholine (18:1) + cardiolipin (1-16:1, 2-16:1, 3-18:1, 4-18:1)  (mitochondrial membrane)
   Genes: YPR140W [Seq_5514]
   Evidence: PMID 22345606

242. MLCL (1-18:0, 2-16:1, 4-16:1):PC (1-18:1, 2-16:1) acyltransferase, mitochondrial membrane, EC 2.3.1.23
   monolysocardiolipin (1-18:0, 2-16:1, 4-16:1) + phosphatidylcholine (1-18:1, 2-16:1) ⇌ cardiolipin (1-18:0, 2-16:1, 3-16:1, 4-16:1) + 1-acylglycerophosphocholine (18:1)  (mitochondrial membrane)
   Genes: YPR140W [Seq_5514]
   Evidence: PMID 22345606

243. CL (1-18:0, 2-16:1, 3-16:1, 4-16:1) phospholipase (1-position), mitochondrial membrane, EC 3.5.1.-
   H2O + cardiolipin (1-18:0, 2-16:1, 3-16:1, 4-16:1) → H+ + monolysocardiolipin (2-16:1, 3-16:1, 4-16:1) + stearate  (mitochondrial membrane)
   Genes: YGR110W [Seq_3386]
   Evidence: PMID 22345606

244. MLCL (1-18:0, 2-16:1, 4-16:1):PC (1-16:0, 2-16:1) acyltransferase, mitochondrial membrane, EC 2.3.1.23
   monolysocardiolipin (1-18:0, 2-16:1, 4-16:1) + phosphatidylcholine (1-16:0, 2-16:1) ⇌ cardiolipin (1-18:0, 2-16:1, 3-16:1, 4-16:1) + 1-acylglycerophosphocholine (16:0)  (mitochondrial membrane)
   Genes: YPR140W [Seq_5514]
   Evidence: PMID 22345606

245. MLCL (1-18:0, 2-16:1, 4-16:1):PC (1-16:1, 2-16:1) acyltransferase, mitochondrial membrane, EC 2.3.1.23
   monolysocardiolipin (1-18:0, 2-16:1, 4-16:1) + phosphatidylcholine (1-16:1, 2-16:1) ⇌ cardiolipin (1-18:0, 2-16:1, 3-16:1, 4-16:1) + 1-acylglycerophosphocholine (16:1)  (mitochondrial membrane)
   Genes: YPR140W [Seq_5514]
   Evidence: PMID 22345606

246. MLCL (1-18:0, 2-16:1, 4-16:1):PC (1-18:0, 2-16:1) acyltransferase, mitochondrial membrane, EC 2.3.1.23
   monolysocardiolipin (1-18:0, 2-16:1, 4-16:1) + phosphatidylcholine (1-18:0, 2-16:1) ⇌ cardiolipin (1-18:0, 2-16:1, 3-16:1, 4-16:1) + 1-acylglycerophosphocholine (18:0)  (mitochondrial membrane)
   Genes: YPR140W [Seq_5514]
   Evidence: PMID 22345606

247. MLCL (1-16:0, 2-16:1, 4-18:1):PC (1-18:0, 2-18:1) acyltransferase, mitochondrial membrane, EC 2.3.1.23
   monolysocardiolipin (1-16:0, 2-16:1, 4-18:1) + phosphatidylcholine (1-18:0, 2-18:1) ⇌ 1-acylglycerophosphocholine (18:0) + cardiolipin (1-16:0, 2-16:1, 3-18:1, 4-18:1)  (mitochondrial membrane)
   Genes: YPR140W [Seq_5514]
   Evidence: PMID 22345606

248. MLCL (1-16:1, 2-16:1, 4-18:1):PC (1-18:0, 2-18:1) acyltransferase, mitochondrial membrane, EC 2.3.1.23
   monolysocardiolipin (1-16:1, 2-16:1, 4-18:1) + phosphatidylcholine (1-18:0, 2-18:1) ⇌ 1-acylglycerophosphocholine (18:0) + cardiolipin (1-16:1, 2-16:1, 3-18:1, 4-18:1)  (mitochondrial membrane)
   Genes: YPR140W [Seq_5514]
   Evidence: PMID 22345606

249. MLCL (1-18:0, 2-16:1, 4-16:1):PC (1-18:0, 2-18:1) acyltransferase, mitochondrial membrane, EC 2.3.1.23
   monolysocardiolipin (1-18:0, 2-16:1, 4-16:1) + phosphatidylcholine (1-18:0, 2-18:1) ⇌ cardiolipin (1-18:0, 2-16:1, 3-18:1, 4-16:1) + 1-acylglycerophosphocholine (18:0)  (mitochondrial membrane)
   Genes: YPR140W [Seq_5514]
   Evidence: PMID 22345606

250. CL (1-18:0, 2-16:1, 3-18:1, 4-16:1) phospholipase (1-position), mitochondrial membrane, EC 3.5.1.-
   H2O + cardiolipin (1-18:0, 2-16:1, 3-18:1, 4-16:1) → H+ + monolysocardiolipin (2-16:1, 3-18:1, 4-16:1) + stearate  (mitochondrial membrane)
   Genes: YGR110W [Seq_3386]
   Evidence: PMID 22345606

251. MLCL (1-18:0, 2-16:1, 4-16:1):PC (1-16:0, 2-18:1) acyltransferase, mitochondrial membrane, EC 2.3.1.23
   monolysocardiolipin (1-18:0, 2-16:1, 4-16:1) + phosphatidylcholine (1-16:0, 2-18:1) ⇌ cardiolipin (1-18:0, 2-16:1, 3-18:1, 4-16:1) + 1-acylglycerophosphocholine (16:0)  (mitochondrial membrane)
   Genes: YPR140W [Seq_5514]
   Evidence: PMID 22345606

252. MLCL (1-18:0, 2-16:1, 4-16:1):PC (1-16:1, 2-18:1) acyltransferase, mitochondrial membrane, EC 2.3.1.23
   monolysocardiolipin (1-18:0, 2-16:1, 4-16:1) + phosphatidylcholine (1-16:1, 2-18:1) ⇌ cardiolipin (1-18:0, 2-16:1, 3-18:1, 4-16:1) + 1-acylglycerophosphocholine (16:1)  (mitochondrial membrane)
   Genes: YPR140W [Seq_5514]
   Evidence: PMID 22345606

253. MLCL (1-18:0, 2-16:1, 4-16:1):PC (1-18:1, 2-18:1) acyltransferase, mitochondrial membrane, EC 2.3.1.23
   monolysocardiolipin (1-18:0, 2-16:1, 4-16:1) + phosphatidylcholine (1-18:1, 2-18:1) ⇌ cardiolipin (1-18:0, 2-16:1, 3-18:1, 4-16:1) + 1-acylglycerophosphocholine (18:1)  (mitochondrial membrane)
   Genes: YPR140W [Seq_5514]
   Evidence: PMID 22345606

254. MLCL (1-18:0, 2-16:1, 4-18:1):PC (1-18:1, 2-16:1) acyltransferase, mitochondrial membrane, EC 2.3.1.23
   monolysocardiolipin (1-18:0, 2-16:1, 4-18:1) + phosphatidylcholine (1-18:1, 2-16:1) ⇌ cardiolipin (1-18:0, 2-16:1, 3-16:1, 4-18:1) + 1-acylglycerophosphocholine (18:1)  (mitochondrial membrane)
   Genes: YPR140W [Seq_5514]
   Evidence: PMID 22345606

255. CL (1-18:0, 2-16:1, 3-16:1, 4-18:1) phospholipase (1-position), mitochondrial membrane, EC 3.5.1.-
   H2O + cardiolipin (1-18:0, 2-16:1, 3-16:1, 4-18:1) → H+ + monolysocardiolipin (2-16:1, 3-16:1, 4-18:1) + stearate  (mitochondrial membrane)
   Genes: YGR110W [Seq_3386]
   Evidence: PMID 22345606

256. MLCL (1-18:0, 2-16:1, 4-18:1):PC (1-16:0, 2-16:1) acyltransferase, mitochondrial membrane, EC 2.3.1.23
   monolysocardiolipin (1-18:0, 2-16:1, 4-18:1) + phosphatidylcholine (1-16:0, 2-16:1) ⇌ cardiolipin (1-18:0, 2-16:1, 3-16:1, 4-18:1) + 1-acylglycerophosphocholine (16:0)  (mitochondrial membrane)
   Genes: YPR140W [Seq_5514]
   Evidence: PMID 22345606

257. MLCL (1-18:0, 2-16:1, 4-18:1):PC (1-16:1, 2-16:1) acyltransferase, mitochondrial membrane, EC 2.3.1.23
   monolysocardiolipin (1-18:0, 2-16:1, 4-18:1) + phosphatidylcholine (1-16:1, 2-16:1) ⇌ cardiolipin (1-18:0, 2-16:1, 3-16:1, 4-18:1) + 1-acylglycerophosphocholine (16:1)  (mitochondrial membrane)
   Genes: YPR140W [Seq_5514]
   Evidence: PMID 22345606

258. MLCL (1-18:0, 2-16:1, 4-18:1):PC (1-18:0, 2-16:1) acyltransferase, mitochondrial membrane, EC 2.3.1.23
   monolysocardiolipin (1-18:0, 2-16:1, 4-18:1) + phosphatidylcholine (1-18:0, 2-16:1) ⇌ cardiolipin (1-18:0, 2-16:1, 3-16:1, 4-18:1) + 1-acylglycerophosphocholine (18:0)  (mitochondrial membrane)
   Genes: YPR140W [Seq_5514]
   Evidence: PMID 22345606

259. MLCL (1-18:0, 2-16:1, 4-18:1):PC (1-18:0, 2-18:1) acyltransferase, mitochondrial membrane, EC 2.3.1.23
   monolysocardiolipin (1-18:0, 2-16:1, 4-18:1) + phosphatidylcholine (1-18:0, 2-18:1) ⇌ 1-acylglycerophosphocholine (18:0) + cardiolipin (1-18:0, 2-16:1, 3-18:1, 4-18:1)  (mitochondrial membrane)
   Genes: YPR140W [Seq_5514]
   Evidence: PMID 22345606

260. MLCL (1-18:1, 2-16:1, 4-18:1):PC (1-18:0, 2-18:1) acyltransferase, mitochondrial membrane, EC 2.3.1.23
   monolysocardiolipin (1-18:1, 2-16:1, 4-18:1) + phosphatidylcholine (1-18:0, 2-18:1) ⇌ 1-acylglycerophosphocholine (18:0) + cardiolipin (1-18:1, 2-16:1, 3-18:1, 4-18:1)  (mitochondrial membrane)
   Genes: YPR140W [Seq_5514]
   Evidence: PMID 22345606

261. MLCL (1-16:0, 2-18:1, 4-16:1):PC (1-18:0, 2-16:1) acyltransferase, mitochondrial membrane, EC 2.3.1.23
   monolysocardiolipin (1-16:0, 2-18:1, 4-16:1) + phosphatidylcholine (1-18:0, 2-16:1) ⇌ cardiolipin (1-16:0, 2-18:1, 3-16:1, 4-16:1) + 1-acylglycerophosphocholine (18:0)  (mitochondrial membrane)
   Genes: YPR140W [Seq_5514]
   Evidence: PMID 22345606

262. CL (1-16:0, 2-18:1, 3-16:1, 4-16:1) phospholipase (1-position), mitochondrial membrane, EC 3.5.1.-
   H2O + cardiolipin (1-16:0, 2-18:1, 3-16:1, 4-16:1) → H+ + palmitate + monolysocardiolipin (2-18:1, 3-16:1, 4-16:1)  (mitochondrial membrane)
   Genes: YGR110W [Seq_3386]
   Evidence: PMID 22345606

263. MLCL (2-18:1, 3-16:1, 4-16:1):PC (1-16:0, 2-18:1) acyltransferase, mitochondrial membrane, EC 2.3.1.23
   monolysocardiolipin (2-18:1, 3-16:1, 4-16:1) + phosphatidylcholine (1-16:0, 2-18:1) ⇌ 1-acylglycerophosphocholine (16:0) + cardiolipin (1-18:1, 2-18:1, 3-16:1, 4-16:1)  (mitochondrial membrane)
   Genes: YPR140W [Seq_5514]
   Evidence: PMID 22345606

264. MLCL (2-18:1, 3-16:0, 4-16:1):PC (1-16:0, 2-18:1) acyltransferase, mitochondrial membrane, EC 2.3.1.23
   monolysocardiolipin (2-18:1, 3-16:0, 4-16:1) + phosphatidylcholine (1-16:0, 2-18:1) ⇌ 1-acylglycerophosphocholine (16:0) + cardiolipin (1-18:1, 2-18:1, 3-16:0, 4-16:1)  (mitochondrial membrane)
   Genes: YPR140W [Seq_5514]
   Evidence: PMID 22345606

265. MLCL (2-18:1, 3-18:0, 4-16:1):PC (1-16:0, 2-18:1) acyltransferase, mitochondrial membrane, EC 2.3.1.23
   monolysocardiolipin (2-18:1, 3-18:0, 4-16:1) + phosphatidylcholine (1-16:0, 2-18:1) ⇌ 1-acylglycerophosphocholine (16:0) + cardiolipin (1-18:1, 2-18:1, 3-18:0, 4-16:1)  (mitochondrial membrane)
   Genes: YPR140W [Seq_5514]
   Evidence: PMID 22345606

266. MLCL (2-18:1, 3-18:1, 4-16:1):PC (1-16:0, 2-18:1) acyltransferase, mitochondrial membrane, EC 2.3.1.23
   monolysocardiolipin (2-18:1, 3-18:1, 4-16:1) + phosphatidylcholine (1-16:0, 2-18:1) ⇌ 1-acylglycerophosphocholine (16:0) + cardiolipin (1-18:1, 2-18:1, 3-18:1, 4-16:1)  (mitochondrial membrane)
   Genes: YPR140W [Seq_5514]
   Evidence: PMID 22345606

267. MLCL (2-18:1, 3-16:0, 4-18:1):PC (1-16:0, 2-18:1) acyltransferase, mitochondrial membrane, EC 2.3.1.23
   monolysocardiolipin (2-18:1, 3-16:0, 4-18:1) + phosphatidylcholine (1-16:0, 2-18:1) ⇌ 1-acylglycerophosphocholine (16:0) + cardiolipin (1-18:1, 2-18:1, 3-16:0, 4-18:1)  (mitochondrial membrane)
   Genes: YPR140W [Seq_5514]
   Evidence: PMID 22345606

268. MLCL (2-18:1, 3-16:1, 4-18:1):PC (1-16:0, 2-18:1) acyltransferase, mitochondrial membrane, EC 2.3.1.23
   monolysocardiolipin (2-18:1, 3-16:1, 4-18:1) + phosphatidylcholine (1-16:0, 2-18:1) ⇌ 1-acylglycerophosphocholine (16:0) + cardiolipin (1-18:1, 2-18:1, 3-16:1, 4-18:1)  (mitochondrial membrane)
   Genes: YPR140W [Seq_5514]
   Evidence: PMID 22345606

269. MLCL (1-16:0, 2-16:1, 4-18:1):PC (1-16:0, 2-18:1) acyltransferase, mitochondrial membrane, EC 2.3.1.23
   monolysocardiolipin (1-16:0, 2-16:1, 4-18:1) + phosphatidylcholine (1-16:0, 2-18:1) ⇌ 1-acylglycerophosphocholine (16:0) + cardiolipin (1-16:0, 2-16:1, 3-18:1, 4-18:1)  (mitochondrial membrane)
   Genes: YPR140W [Seq_5514]
   Evidence: PMID 22345606

270. MLCL (1-16:1, 2-16:1, 4-18:1):PC (1-16:0, 2-18:1) acyltransferase, mitochondrial membrane, EC 2.3.1.23
   monolysocardiolipin (1-16:1, 2-16:1, 4-18:1) + phosphatidylcholine (1-16:0, 2-18:1) ⇌ 1-acylglycerophosphocholine (16:0) + cardiolipin (1-16:1, 2-16:1, 3-18:1, 4-18:1)  (mitochondrial membrane)
   Genes: YPR140W [Seq_5514]
   Evidence: PMID 22345606

271. MLCL (1-18:0, 2-16:1, 4-18:1):PC (1-16:0, 2-18:1) acyltransferase, mitochondrial membrane, EC 2.3.1.23
   monolysocardiolipin (1-18:0, 2-16:1, 4-18:1) + phosphatidylcholine (1-16:0, 2-18:1) ⇌ 1-acylglycerophosphocholine (16:0) + cardiolipin (1-18:0, 2-16:1, 3-18:1, 4-18:1)  (mitochondrial membrane)
   Genes: YPR140W [Seq_5514]
   Evidence: PMID 22345606

272. MLCL (1-18:1, 2-16:1, 4-18:1):PC (1-16:0, 2-18:1) acyltransferase, mitochondrial membrane, EC 2.3.1.23
   monolysocardiolipin (1-18:1, 2-16:1, 4-18:1) + phosphatidylcholine (1-16:0, 2-18:1) ⇌ 1-acylglycerophosphocholine (16:0) + cardiolipin (1-18:1, 2-16:1, 3-18:1, 4-18:1)  (mitochondrial membrane)
   Genes: YPR140W [Seq_5514]
   Evidence: PMID 22345606

273. MLCL (1-16:0, 2-18:1, 4-16:1):PC (1-16:0, 2-16:1) acyltransferase, mitochondrial membrane, EC 2.3.1.23
   monolysocardiolipin (1-16:0, 2-18:1, 4-16:1) + phosphatidylcholine (1-16:0, 2-16:1) ⇌ cardiolipin (1-16:0, 2-18:1, 3-16:1, 4-16:1) + 1-acylglycerophosphocholine (16:0)  (mitochondrial membrane)
   Genes: YPR140W [Seq_5514]
   Evidence: PMID 22345606

274. MLCL (1-16:0, 2-18:1, 4-16:1):PC (1-16:1, 2-16:1) acyltransferase, mitochondrial membrane, EC 2.3.1.23
   monolysocardiolipin (1-16:0, 2-18:1, 4-16:1) + phosphatidylcholine (1-16:1, 2-16:1) ⇌ cardiolipin (1-16:0, 2-18:1, 3-16:1, 4-16:1) + 1-acylglycerophosphocholine (16:1)  (mitochondrial membrane)
   Genes: YPR140W [Seq_5514]
   Evidence: PMID 22345606

275. MLCL (1-16:0, 2-18:1, 4-16:1):PC (1-18:1, 2-16:1) acyltransferase, mitochondrial membrane, EC 2.3.1.23
   monolysocardiolipin (1-16:0, 2-18:1, 4-16:1) + phosphatidylcholine (1-18:1, 2-16:1) ⇌ cardiolipin (1-16:0, 2-18:1, 3-16:1, 4-16:1) + 1-acylglycerophosphocholine (18:1)  (mitochondrial membrane)
   Genes: YPR140W [Seq_5514]
   Evidence: PMID 22345606

276. MLCL (1-18:0, 2-16:1, 4-18:1):PC (1-18:1, 2-18:1) acyltransferase, mitochondrial membrane, EC 2.3.1.23
   monolysocardiolipin (1-18:0, 2-16:1, 4-18:1) + phosphatidylcholine (1-18:1, 2-18:1) ⇌ 1-acylglycerophosphocholine (18:1) + cardiolipin (1-18:0, 2-16:1, 3-18:1, 4-18:1)  (mitochondrial membrane)
   Genes: YPR140W [Seq_5514]
   Evidence: PMID 22345606

277. MLCL (1-18:1, 2-16:1, 4-18:1):PC (1-18:1, 2-18:1) acyltransferase, mitochondrial membrane, EC 2.3.1.23
   monolysocardiolipin (1-18:1, 2-16:1, 4-18:1) + phosphatidylcholine (1-18:1, 2-18:1) ⇌ 1-acylglycerophosphocholine (18:1) + cardiolipin (1-18:1, 2-16:1, 3-18:1, 4-18:1)  (mitochondrial membrane)
   Genes: YPR140W [Seq_5514]
   Evidence: PMID 22345606

278. MLCL (1-16:0, 2-18:1, 4-16:1):PC (1-18:1, 2-18:1) acyltransferase, mitochondrial membrane, EC 2.3.1.23
   monolysocardiolipin (1-16:0, 2-18:1, 4-16:1) + phosphatidylcholine (1-18:1, 2-18:1) ⇌ cardiolipin (1-16:0, 2-18:1, 3-18:1, 4-16:1) + 1-acylglycerophosphocholine (18:1)  (mitochondrial membrane)
   Genes: YPR140W [Seq_5514]
   Evidence: PMID 22345606

279. CL (1-16:0, 2-18:1, 3-18:1, 4-16:1) phospholipase (1-position), mitochondrial membrane, EC 3.5.1.-
   H2O + cardiolipin (1-16:0, 2-18:1, 3-18:1, 4-16:1) → H+ + palmitate + monolysocardiolipin (2-18:1, 3-18:1, 4-16:1)  (mitochondrial membrane)
   Genes: YGR110W [Seq_3386]
   Evidence: PMID 22345606

280. MLCL (1-16:0, 2-18:1, 4-16:1):PC (1-16:0, 2-18:1) acyltransferase, mitochondrial membrane, EC 2.3.1.23
   monolysocardiolipin (1-16:0, 2-18:1, 4-16:1) + phosphatidylcholine (1-16:0, 2-18:1) ⇌ cardiolipin (1-16:0, 2-18:1, 3-18:1, 4-16:1) + 1-acylglycerophosphocholine (16:0)  (mitochondrial membrane)
   Genes: YPR140W [Seq_5514]
   Evidence: PMID 22345606

281. MLCL (1-16:0, 2-18:1, 4-16:1):PC (1-16:1, 2-18:1) acyltransferase, mitochondrial membrane, EC 2.3.1.23
   monolysocardiolipin (1-16:0, 2-18:1, 4-16:1) + phosphatidylcholine (1-16:1, 2-18:1) ⇌ cardiolipin (1-16:0, 2-18:1, 3-18:1, 4-16:1) + 1-acylglycerophosphocholine (16:1)  (mitochondrial membrane)
   Genes: YPR140W [Seq_5514]
   Evidence: PMID 22345606

282. MLCL (1-16:0, 2-18:1, 4-16:1):PC (1-18:0, 2-18:1) acyltransferase, mitochondrial membrane, EC 2.3.1.23
   monolysocardiolipin (1-16:0, 2-18:1, 4-16:1) + phosphatidylcholine (1-18:0, 2-18:1) ⇌ cardiolipin (1-16:0, 2-18:1, 3-18:1, 4-16:1) + 1-acylglycerophosphocholine (18:0)  (mitochondrial membrane)
   Genes: YPR140W [Seq_5514]
   Evidence: PMID 22345606

283. MLCL (1-16:0, 2-18:1, 4-18:1):PC (1-18:0, 2-16:1) acyltransferase, mitochondrial membrane, EC 2.3.1.23
   monolysocardiolipin (1-16:0, 2-18:1, 4-18:1) + phosphatidylcholine (1-18:0, 2-16:1) ⇌ cardiolipin (1-16:0, 2-18:1, 3-16:1, 4-18:1) + 1-acylglycerophosphocholine (18:0)  (mitochondrial membrane)
   Genes: YPR140W [Seq_5514]
   Evidence: PMID 22345606

284. CL (1-16:0, 2-18:1, 3-16:1, 4-18:1) phospholipase (1-position), mitochondrial membrane, EC 3.5.1.-
   H2O + cardiolipin (1-16:0, 2-18:1, 3-16:1, 4-18:1) → H+ + palmitate + monolysocardiolipin (2-18:1, 3-16:1, 4-18:1)  (mitochondrial membrane)
   Genes: YGR110W [Seq_3386]
   Evidence: PMID 22345606

285. MLCL (2-18:1, 3-16:1, 4-18:1):PC (1-16:1, 2-18:1) acyltransferase, mitochondrial membrane, EC 2.3.1.23
   monolysocardiolipin (2-18:1, 3-16:1, 4-18:1) + phosphatidylcholine (1-16:1, 2-18:1) ⇌ 1-acylglycerophosphocholine (16:1) + cardiolipin (1-18:1, 2-18:1, 3-16:1, 4-18:1)  (mitochondrial membrane)
   Genes: YPR140W [Seq_5514]
   Evidence: PMID 22345606

286. MLCL (2-18:1, 3-16:0, 4-18:1):PC (1-16:1, 2-18:1) acyltransferase, mitochondrial membrane, EC 2.3.1.23
   monolysocardiolipin (2-18:1, 3-16:0, 4-18:1) + phosphatidylcholine (1-16:1, 2-18:1) ⇌ 1-acylglycerophosphocholine (16:1) + cardiolipin (1-18:1, 2-18:1, 3-16:0, 4-18:1)  (mitochondrial membrane)
   Genes: YPR140W [Seq_5514]
   Evidence: PMID 22345606

287. MLCL (1-16:0, 2-16:1, 4-18:1):PC (1-16:1, 2-18:1) acyltransferase, mitochondrial membrane, EC 2.3.1.23
   monolysocardiolipin (1-16:0, 2-16:1, 4-18:1) + phosphatidylcholine (1-16:1, 2-18:1) ⇌ 1-acylglycerophosphocholine (16:1) + cardiolipin (1-16:0, 2-16:1, 3-18:1, 4-18:1)  (mitochondrial membrane)
   Genes: YPR140W [Seq_5514]
   Evidence: PMID 22345606

288. MLCL (1-16:1, 2-16:1, 4-18:1):PC (1-16:1, 2-18:1) acyltransferase, mitochondrial membrane, EC 2.3.1.23
   monolysocardiolipin (1-16:1, 2-16:1, 4-18:1) + phosphatidylcholine (1-16:1, 2-18:1) ⇌ 1-acylglycerophosphocholine (16:1) + cardiolipin (1-16:1, 2-16:1, 3-18:1, 4-18:1)  (mitochondrial membrane)
   Genes: YPR140W [Seq_5514]
   Evidence: PMID 22345606

289. MLCL (1-18:0, 2-16:1, 4-18:1):PC (1-16:1, 2-18:1) acyltransferase, mitochondrial membrane, EC 2.3.1.23
   monolysocardiolipin (1-18:0, 2-16:1, 4-18:1) + phosphatidylcholine (1-16:1, 2-18:1) ⇌ 1-acylglycerophosphocholine (16:1) + cardiolipin (1-18:0, 2-16:1, 3-18:1, 4-18:1)  (mitochondrial membrane)
   Genes: YPR140W [Seq_5514]
   Evidence: PMID 22345606

290. MLCL (1-18:1, 2-16:1, 4-18:1):PC (1-16:1, 2-18:1) acyltransferase, mitochondrial membrane, EC 2.3.1.23
   monolysocardiolipin (1-18:1, 2-16:1, 4-18:1) + phosphatidylcholine (1-16:1, 2-18:1) ⇌ 1-acylglycerophosphocholine (16:1) + cardiolipin (1-18:1, 2-16:1, 3-18:1, 4-18:1)  (mitochondrial membrane)
   Genes: YPR140W [Seq_5514]
   Evidence: PMID 22345606

291. MLCL (1-16:0, 2-18:1, 4-18:1):PC (1-16:1, 2-16:1) acyltransferase, mitochondrial membrane, EC 2.3.1.23
   monolysocardiolipin (1-16:0, 2-18:1, 4-18:1) + phosphatidylcholine (1-16:1, 2-16:1) ⇌ cardiolipin (1-16:0, 2-18:1, 3-16:1, 4-18:1) + 1-acylglycerophosphocholine (16:1)  (mitochondrial membrane)
   Genes: YPR140W [Seq_5514]
   Evidence: PMID 22345606

292. MLCL (1-16:0, 2-18:1, 4-18:1):PC (1-16:0, 2-16:1) acyltransferase, mitochondrial membrane, EC 2.3.1.23
   monolysocardiolipin (1-16:0, 2-18:1, 4-18:1) + phosphatidylcholine (1-16:0, 2-16:1) ⇌ cardiolipin (1-16:0, 2-18:1, 3-16:1, 4-18:1) + 1-acylglycerophosphocholine (16:0)  (mitochondrial membrane)
   Genes: YPR140W [Seq_5514]
   Evidence: PMID 22345606

293. MLCL (1-16:0, 2-18:1, 4-18:1):PC (1-18:1, 2-16:1) acyltransferase, mitochondrial membrane, EC 2.3.1.23
   monolysocardiolipin (1-16:0, 2-18:1, 4-18:1) + phosphatidylcholine (1-18:1, 2-16:1) ⇌ cardiolipin (1-16:0, 2-18:1, 3-16:1, 4-18:1) + 1-acylglycerophosphocholine (18:1)  (mitochondrial membrane)
   Genes: YPR140W [Seq_5514]
   Evidence: PMID 22345606

294. MLCL (1-16:0, 2-18:1, 4-18:1):PC (1-18:1, 2-18:1) acyltransferase, mitochondrial membrane, EC 2.3.1.23
   monolysocardiolipin (1-16:0, 2-18:1, 4-18:1) + phosphatidylcholine (1-18:1, 2-18:1) ⇌ 1-acylglycerophosphocholine (18:1) + cardiolipin (1-16:0, 2-18:1, 3-18:1, 4-18:1)  (mitochondrial membrane)
   Genes: YPR140W [Seq_5514]
   Evidence: PMID 22345606

295. MLCL (1-16:1, 2-18:1, 4-18:1):PC (1-18:1, 2-18:1) acyltransferase, mitochondrial membrane, EC 2.3.1.23
   monolysocardiolipin (1-16:1, 2-18:1, 4-18:1) + phosphatidylcholine (1-18:1, 2-18:1) ⇌ 1-acylglycerophosphocholine (18:1) + cardiolipin (1-16:1, 2-18:1, 3-18:1, 4-18:1)  (mitochondrial membrane)
   Genes: YPR140W [Seq_5514]
   Evidence: PMID 22345606

296. MLCL (1-16:1, 2-18:1, 4-18:1):PC (1-16:0, 2-18:1) acyltransferase, mitochondrial membrane, EC 2.3.1.23
   monolysocardiolipin (1-16:1, 2-18:1, 4-18:1) + phosphatidylcholine (1-16:0, 2-18:1) ⇌ 1-acylglycerophosphocholine (16:0) + cardiolipin (1-16:1, 2-18:1, 3-18:1, 4-18:1)  (mitochondrial membrane)
   Genes: YPR140W [Seq_5514]
   Evidence: PMID 22345606

297. MLCL (1-16:0, 2-18:1, 4-18:1):PC (1-16:0, 2-18:1) acyltransferase, mitochondrial membrane, EC 2.3.1.23
   monolysocardiolipin (1-16:0, 2-18:1, 4-18:1) + phosphatidylcholine (1-16:0, 2-18:1) ⇌ 1-acylglycerophosphocholine (16:0) + cardiolipin (1-16:0, 2-18:1, 3-18:1, 4-18:1)  (mitochondrial membrane)
   Genes: YPR140W [Seq_5514]
   Evidence: PMID 22345606

298. MLCL (1-16:0, 2-18:1, 4-18:1):PC (1-16:1, 2-18:1) acyltransferase, mitochondrial membrane, EC 2.3.1.23
   monolysocardiolipin (1-16:0, 2-18:1, 4-18:1) + phosphatidylcholine (1-16:1, 2-18:1) ⇌ 1-acylglycerophosphocholine (16:1) + cardiolipin (1-16:0, 2-18:1, 3-18:1, 4-18:1)  (mitochondrial membrane)
   Genes: YPR140W [Seq_5514]
   Evidence: PMID 22345606

299. MLCL (1-16:1, 2-18:1, 4-18:1):PC (1-16:1, 2-18:1) acyltransferase, mitochondrial membrane, EC 2.3.1.23
   monolysocardiolipin (1-16:1, 2-18:1, 4-18:1) + phosphatidylcholine (1-16:1, 2-18:1) ⇌ 1-acylglycerophosphocholine (16:1) + cardiolipin (1-16:1, 2-18:1, 3-18:1, 4-18:1)  (mitochondrial membrane)
   Genes: YPR140W [Seq_5514]
   Evidence: PMID 22345606

300. MLCL (1-16:1, 2-18:1, 4-18:1):PC (1-18:0, 2-18:1) acyltransferase, mitochondrial membrane, EC 2.3.1.23
   monolysocardiolipin (1-16:1, 2-18:1, 4-18:1) + phosphatidylcholine (1-18:0, 2-18:1) ⇌ 1-acylglycerophosphocholine (18:0) + cardiolipin (1-16:1, 2-18:1, 3-18:1, 4-18:1)  (mitochondrial membrane)
   Genes: YPR140W [Seq_5514]
   Evidence: PMID 22345606

301. MLCL (1-16:0, 2-18:1, 4-18:1):PC (1-18:0, 2-18:1) acyltransferase, mitochondrial membrane, EC 2.3.1.23
   monolysocardiolipin (1-16:0, 2-18:1, 4-18:1) + phosphatidylcholine (1-18:0, 2-18:1) ⇌ 1-acylglycerophosphocholine (18:0) + cardiolipin (1-16:0, 2-18:1, 3-18:1, 4-18:1)  (mitochondrial membrane)
   Genes: YPR140W [Seq_5514]
   Evidence: PMID 22345606

302. CL (1-16:0, 2-16:1, 3-16:0, 4-16:1) phospholipase (3-position), mitochondrial membrane, EC 3.5.1.-
   H2O + cardiolipin (1-16:0, 2-16:1, 3-16:0, 4-16:1) → H+ + palmitate + monolysocardiolipin (1-16:0, 2-16:1, 4-16:1)  (mitochondrial membrane)
   Genes: YGR110W [Seq_3386]
   Evidence: PMID 22345606

303. CL synthase (1-16:1, 2-16:1, 3-16:0, 4-16:1), mitochondrial membrane, EC 2.7.8.41
   CDP-diacylglycerol (1-16:1, 2-16:1) + phosphatidylglycerol (1-16:0, 2-16:1) → H+ + CMP + cardiolipin (1-16:1, 2-16:1, 3-16:0, 4-16:1)  (mitochondrial membrane)
   Genes: YDL142C [Seq_1084]
   Evidence: PMID 22345606

304. CL synthase (1-18:0, 2-16:1, 3-16:0, 4-16:1), mitochondrial membrane, EC 2.7.8.41
   CDP-diacylglycerol (1-18:0, 2-16:1) + phosphatidylglycerol (1-16:0, 2-16:1) → H+ + CMP + cardiolipin (1-18:0, 2-16:1, 3-16:0, 4-16:1)  (mitochondrial membrane)
   Genes: YDL142C [Seq_1084]
   Evidence: PMID 22345606

305. CL (1-18:0, 2-16:1, 3-16:0, 4-16:1) phospholipase (1-position), mitochondrial membrane, EC 3.5.1.-
   H2O + cardiolipin (1-18:0, 2-16:1, 3-16:0, 4-16:1) → H+ + monolysocardiolipin (2-16:1, 3-16:0, 4-16:1) + stearate  (mitochondrial membrane)
   Genes: YGR110W [Seq_3386]
   Evidence: PMID 22345606

306. CL (1-18:0, 2-16:1, 3-16:0, 4-16:1) phospholipase (3-position), mitochondrial membrane, EC 3.5.1.-
   H2O + cardiolipin (1-18:0, 2-16:1, 3-16:0, 4-16:1) → H+ + palmitate + monolysocardiolipin (1-18:0, 2-16:1, 4-16:1)  (mitochondrial membrane)
   Genes: YGR110W [Seq_3386]
   Evidence: PMID 22345606

307. CL synthase (1-18:1, 2-16:1, 3-16:0, 4-16:1), mitochondrial membrane, EC 2.7.8.41
   CDP-diacylglycerol (1-18:1, 2-16:1) + phosphatidylglycerol (1-16:0, 2-16:1) → H+ + CMP + cardiolipin (1-18:1, 2-16:1, 3-16:0, 4-16:1)  (mitochondrial membrane)
   Genes: YDL142C [Seq_1084]
   Evidence: PMID 22345606

308. CL synthase (1-16:0, 2-18:1, 3-16:0, 4-16:1), mitochondrial membrane, EC 2.7.8.41
   CDP-diacylglycerol (1-16:0, 2-18:1) + phosphatidylglycerol (1-16:0, 2-16:1) → H+ + CMP + cardiolipin (1-16:0, 2-18:1, 3-16:0, 4-16:1)  (mitochondrial membrane)
   Genes: YDL142C [Seq_1084]
   Evidence: PMID 22345606

309. CL (1-16:0, 2-18:1, 3-16:0, 4-16:1) phospholipase (1-position), mitochondrial membrane, EC 3.5.1.-
   H2O + cardiolipin (1-16:0, 2-18:1, 3-16:0, 4-16:1) → H+ + palmitate + monolysocardiolipin (2-18:1, 3-16:0, 4-16:1)  (mitochondrial membrane)
   Genes: YGR110W [Seq_3386]
   Evidence: PMID 22345606

310. CL (1-16:0, 2-18:1, 3-16:0, 4-16:1) phospholipase (3-position), mitochondrial membrane, EC 3.5.1.-
   H2O + cardiolipin (1-16:0, 2-18:1, 3-16:0, 4-16:1) → H+ + palmitate + monolysocardiolipin (1-16:0, 2-18:1, 4-16:1)  (mitochondrial membrane)
   Genes: YGR110W [Seq_3386]
   Evidence: PMID 22345606

311. CL synthase (1-16:1, 2-18:1, 3-16:0, 4-16:1), mitochondrial membrane, EC 2.7.8.41
   CDP-diacylglycerol (1-16:1, 2-18:1) + phosphatidylglycerol (1-16:0, 2-16:1) → H+ + CMP + cardiolipin (1-16:1, 2-18:1, 3-16:0, 4-16:1)  (mitochondrial membrane)
   Genes: YDL142C [Seq_1084]
   Evidence: PMID 22345606

312. PG phospholipase C (1-16:0, 2-16:1), mitochondrial membrane, EC 3.1.4.-
   H2O + phosphatidylglycerol (1-16:0, 2-16:1) → H+ + glycerol 3-phosphate + diglyceride (1-16:0, 2-16:1)  (mitochondrial membrane)
   Genes: YPL206C [Seq_2714]
   Evidence: PMID 22345606

313. phosphatidylglycerolphosphate synthase (1-16:1, 2-16:1), mitochondrial membrane, EC 2.7.8.5
   CDP-diacylglycerol (1-16:1, 2-16:1) + glycerol 3-phosphate → H+ + CMP + 3-(3-sn-phosphatidyl)-sn-glycerol 1-phosphate (1-16:1, 2-16:1)  (mitochondrial membrane)
   Genes: YCL004W [Seq_2428]
   Evidence: PMID 22345606

314. PGP phosphatase (1-16:1, 2-16:1), mitochondrial membrane, EC 3.1.3.27
   3-(3-sn-phosphatidyl)-sn-glycerol 1-phosphate (1-16:1, 2-16:1) + H2O → phosphate + phosphatidylglycerol (1-16:1, 2-16:1)  (mitochondrial membrane)
   Genes: YHR100C [Seq_2023]
   Evidence: PMID 22345606

315. CL synthase (1-16:0, 2-16:1, 3-16:1, 4-16:1), mitochondrial membrane, EC 2.7.8.41
   CDP-diacylglycerol (1-16:0, 2-16:1) + phosphatidylglycerol (1-16:1, 2-16:1) → H+ + CMP + cardiolipin (1-16:0, 2-16:1, 3-16:1, 4-16:1)  (mitochondrial membrane)
   Genes: YDL142C [Seq_1084]
   Evidence: PMID 22345606

316. CL synthase (1-16:1, 2-16:1, 3-16:1, 4-16:1), mitochondrial membrane, EC 2.7.8.41
   CDP-diacylglycerol (1-16:1, 2-16:1) + phosphatidylglycerol (1-16:1, 2-16:1) → H+ + CMP + cardiolipin (1-16:1, 2-16:1, 3-16:1, 4-16:1)  (mitochondrial membrane)
   Genes: YDL142C [Seq_1084]
   Evidence: PMID 22345606

317. CL synthase (1-18:0, 2-16:1, 3-16:1, 4-16:1), mitochondrial membrane, EC 2.7.8.41
   CDP-diacylglycerol (1-18:0, 2-16:1) + phosphatidylglycerol (1-16:1, 2-16:1) → H+ + CMP + cardiolipin (1-18:0, 2-16:1, 3-16:1, 4-16:1)  (mitochondrial membrane)
   Genes: YDL142C [Seq_1084]
   Evidence: PMID 22345606

318. CL synthase (1-18:1, 2-16:1, 3-16:1, 4-16:1), mitochondrial membrane, EC 2.7.8.41
   CDP-diacylglycerol (1-18:1, 2-16:1) + phosphatidylglycerol (1-16:1, 2-16:1) → H+ + CMP + cardiolipin (1-18:1, 2-16:1, 3-16:1, 4-16:1)  (mitochondrial membrane)
   Genes: YDL142C [Seq_1084]
   Evidence: PMID 22345606

319. CL synthase (1-16:0, 2-18:1, 3-16:1, 4-16:1), mitochondrial membrane, EC 2.7.8.41
   CDP-diacylglycerol (1-16:0, 2-18:1) + phosphatidylglycerol (1-16:1, 2-16:1) → H+ + CMP + cardiolipin (1-16:0, 2-18:1, 3-16:1, 4-16:1)  (mitochondrial membrane)
   Genes: YDL142C [Seq_1084]
   Evidence: PMID 22345606

Subsystem: Glycerophospholipid metabolism